A drug

## Properties
  Formula: C15H22N4O2
  Exact mass: 290.1743
  Mol weight: 290.36

## Efficacy
  Antidepressant

This drug is Cartazolate (USAN/INN).
KEGG drug D03413

## Cross-references
  CAS: 34966-41-1
  PubChem: 17397553
  LigandBox: D03413
  NIKKAJI: J19.429H
